ZNF579: innate immunity interactions
Curated in InnateDB. Organism: Homo sapiens.

- ZNF444 interacts with ZNF579 (physical association). anti tag coimmunoprecipitation, epithelial cell, embryonic kidney cell line, PMID 26186194
- ZNF707 interacts with ZNF579 (physical association). anti tag coimmunoprecipitation, epithelial cell, embryonic kidney cell line, PMID 26186194